Reaction: ATP + L-Proline <=> Diphosphate + (L-Prolyl)adenylate
KEGG reaction R12056

## Equation
ATP + L-Proline <=> Diphosphate + (L-Prolyl)adenylate

## Compounds
ATP (C00002, C10H16N5O13P3)
Diphosphate (C00013, H4P2O7)
L-Proline (C00148, C5H9NO2)
(L-Prolyl)adenylate (C20656, C15H21N6O8P)

## Substrate-product pairs
L-Proline / (L-Prolyl)adenylate (RC00043)

## Enzymes
L-proline---[L-prolyl-carrier protein] ligase (EC 6.2.1.53)

## Orthologs
L-proline---[L-prolyl-carrier protein] ligase (cloN4, couN4, K12719)
peptidyl carrier protein (cloN5, couN5, K12720)
L-proline---[L-prolyl-carrier protein] ligase (pigI, redM, K21780)
peptidyl carrier protein (pigG, redO, K21781)

## Comment
the first step of the two-step reaction (see R06746, R12056+R12057)

## Cross-references
RHEA: 11659
